Biological association networks of the significantly downregulated genes associated with the ontological “regulation of transcription” (A) and “MAPK signaling pathway” (B) classes
Transcriptomic analysis of patients with tetralogy of Fallot reveals the effect of chronic hypoxia on myocardial gene expression. Mohamed T. Ghorbel, et al. J Thorac Cardiovasc Surg. ;140(2):337-345.e26. PMC2951593, F3

Biological association networks of the significantly downregulated genes associated with the ontological “regulation of transcription” (A) and “MAPK signaling pathway” (B) classes. Each node in network maps is linked to an html page showing the protein annotation based on available public databases. Small square boxes connecting 2 nodes are linked to an html page showing the type of effect (positive or negative) and the supporting Medline references.
